1,2-epoxy-3-(p-nitrophenoxy)propane
Homo sapiens, Comparative Toxicogenomics Database, MeSH C007606

Interactions in context:
- GSTT1 gene SNP inhibits the reaction [GSTT1 protein results in increased glutathionylation of 1,2-epoxy-3-(p-nitrophenoxy)propane] (PMID 21781954, 21781954)
- GSTT1 protein affects the metabolism of 1,2-epoxy-3-(p-nitrophenoxy)propane (PMID 15683365, 15882759)
- GSTT1 protein results in increased glutathionylation of 1,2-epoxy-3-(p-nitrophenoxy)propane (PMID 19664997, 21781954)
